Pathway figure: Galectin Family Members: Emerging Novel Targets for Lymphoma Therapy?
Paper: Galectin Family Members: Emerging Novel Targets for Lymphoma Therapy?. Yuanwei Shi, et al. Front Oncol. 2022;12:889034. PMC9168125, F1
Possible Homo sapiens genes, matched automatically to the figure's text: TWIST2, CD7, SP1
Possible Mus musculus genes, matched automatically to the figure's text: rs, Twist2, Cd7, Sp1

Caption: Possible mechanism of galectin-1 in lymphoma. The combination of AP-1 on the surface of R-S cells and galectin-1 promotes the expression of galectin-1, the combination of overexpressed galectin-1 and CD30 stimulates tumor necrosis factor–associated factor and activates the NF-κB signaling pathway to produce poor clinical outcomes. The combination of galectin-1 and CD7 induces apoptosis of immature thymocytes, the combination of NF-κB and Sp1 promotes the expression of CD7, while the combination of E12 and Twist2 with NF-κB inhibits the expression of CD7. Since the p38 MAPK-MSK1 pathway regulates CD7 expression by activating NF-κB, inhibitors of the p38 MAPK and MSK1 pathways can directly reduce CD7 expression. In addition, EBV-specific T cells binding to galectin-1 may inhibit immune attack.
